Organism: Homo sapiens

Regulation collected from pathway and interaction resources:
- SH3RF1 (E3 ubiquitin-protein ligase SH3RF1) activates [this gene product] [Lit-BM-17, SIGNOR; PMID 17420289, 20976103]
- SYVN1 (E3 ubiquitin-protein ligase synoviolin) activates [this gene product] [HINT, SIGNOR; PMID 16289116, 28827405]
- MYC (Myc proto-oncogene protein) inhibits [this gene product] [SPIKE; PMID 17093053]
- NFYA+NFYB+NFYC complex activates [this gene product] [SPIKE; PMID 16721047]
- AR (Androgen receptor) regulates transcription of [this gene product] [HTRIdb; PMID 20610535]
- CREB1 (Cyclic AMP-responsive element-binding protein 1) induces transcription of [this gene product] [TFactS; PMID 14973073]
- CREB3 (Cyclic AMP-responsive element-binding protein 3) induces transcription of [this gene product] [GOA, SIGNOR; PMID 16940180]
- CREBRF (CREB3 regulatory factor) induces transcription of [this gene product] [GOA, SIGNOR; PMID 16940180]
- CTNNB1 (Catenin beta-1) induces transcription of [this gene product] [TFactS; PMID 12153396]
- FOXP3 (Forkhead box protein P3) regulates transcription of [this gene product] [HTRIdb; PMID 20554955]
- MYC (Myc proto-oncogene protein) induces transcription of [this gene product] [DoRothEA-A, ENCODE-proximal, HOCOMOCO, HTRI, HTRIdb, JASPAR, RegNetwork, TRED, DoRothEA confidence A; PMID 12695333]
- Transcription factors without a cited paper, each regulates transcription of [this gene product]: E2F1 [PAZAR, RegNetwork, TRED, DoRothEA confidence A]
- hsa-miR-370-3p targets the mRNA of [this gene product] [miRTarBase; PMID 32999631]
- hsa-miR-373-3p targets the mRNA of [this gene product] [miRecords; PMID 15685193]
- Binding partners, no direction known: AMFR [BioGRID, DIP, HINT; PMID 17310145, 19223579, 21965653, 24366945, 24496447, 25409783]; CD58 [HPRD, SPIKE; PMID 16169070, 16713569]; EWSR1 [HPRD, SPIKE; PMID 16189514, 16713569]; IMPA2 [HPRD, SPIKE; PMID 16169070, 16713569]; PSEN1 [BioGRID, HPRD, SPIKE; PMID 11799129, 16713569]; RPA2 [HPRD, SPIKE; PMID 16169070, 16713569]; TOLLIP [SPIKE; PMID 20936779]; USP7 [HPRD, SPIKE; PMID 16713569]

Intercellular roles and location: intracellular, transmembrane, transmembrane predicted

Target: HERPUD1
Identifier: Q15011
Protein name: Homocysteine-responsive endoplasmic reticulum-resident ubiquitin-like domain member 1 protein